curcumene biosynthesis

Source: MetaCyc pathway diagram

Processes:
1. (2E,6E)-farnesyl diphosphate => diphosphate + γ-curcumene
   catalysed by: gamma-curcumene synthase
2. (2E,6E)-farnesyl diphosphate => diphosphate + α-curcumene
3. (2E,6E)-farnesyl diphosphate => (-)-β-curcumene + diphosphate
   catalysed by: β-curcumene synthase

Identifier: PWY-6257
